KIN82 (SGD:S000000687)
Organism: Saccharomyces cerevisiae S288C
Type: Gene Ontology causal activity model

Annotated activities:
- KIN82 acts in response to pheromone triggering conjugation with cellular fusion [mutant phenotype: PMID 11337509]
- KIN82 acts in phospholipid translocation [genetic interaction: PMID 18199685]
- KIN82 has protein kinase activity [high throughput direct assay: PMID 16319894]
Other statements:
- KIN82 has no recorded location [no data found: GO_REF:0000015]